KLHL13
Type: protein
Organism: Homo sapiens
Identifier: Q9P2N7
Protein name: Kelch-like protein 13

Targets:
KLHL13 up-regulates the activity of AURKB by binding. PMID 17543862
KLHL13 up-regulates the activity of Cullin 3-RBX1-Skp1 (complex) by binding. PMID 17543862